S-adenosyl-L-methionine:rRNA (adenine-N6-)-methyltransferase
KEGG reaction R07232

Equation
S-Adenosyl-L-methionine + Adenine in rRNA <=> S-Adenosyl-L-homocysteine + rRNA containing N6-methyladenine

Compounds
- S-Adenosyl-L-methionine (C00019, C15H22N6O5S)
- S-Adenosyl-L-homocysteine (C00021, C14H20N6O5S)
- rRNA containing N6-methyladenine (C04154, C11H16N5O7P(C5H8O6PR)n(C5H8O6PR)n)
- Adenine in rRNA (C20648, C10H14N5O7P(C5H8O6PR)n(C5H8O6PR)n)

Substrate-product pairs
- S-Adenosyl-L-methionine / S-Adenosyl-L-homocysteine (RC00003)
- rRNA containing N6-methyladenine / Adenine in rRNA (RC00335)

Enzymes
- 23S rRNA (adenine1618-N6)-methyltransferase (EC 2.1.1.181)

Orthologs
- 23S rRNA (adenine1618-N6)-methyltransferase (rlmF, K06970): E. coli rlmF

Comment
- general reaction
- The enzyme ec 2.1.1.181 methylates adenine1618 at N6 in 23S rRNA.

Cross-references
- RHEA: 16500
